MNXR163001: reaction in the MetaNetX namespace

Reaction: S-adenosyl-L-homocysteine (MNXM1102167) + adenosine 3',5'-bisphosphate (MNXM1103458) + NADP(+) (MNXM5) + Thiomethyl-conjugate-acetaminophen (MNXM744920) + H2O (WATER) = 3'-phosphoadenylyl sulfate (MNXM1104555) + S-adenosyl-L-methionine (MNXM1363767) + N-acetyl-1,4-benzoquinone imine (MNXM4048) + O2 (MNXM735438) + NADPH (MNXM738702)
Not balanced or not checked.
Compounds:
- S-adenosyl-L-homocysteine (MNXM1102167; chebi:57856), C14H20N6O5S, charge 0, SMILES NC1=NC=NC2=C1N=CN2[C@@H]1O[C@H](CSCC[C@H]([NH3+])C(=O)[O-])[C@@H](O)[C@H]1O
- adenosine 3',5'-bisphosphate (MNXM1103458; chebi:58343), C10H11N5O10P2, charge -4, SMILES NC1=NC=NC2=C1N=CN2[C@@H]1O[C@H](COP(=O)([O-])[O-])[C@@H](OP(=O)([O-])[O-])[C@H]1O
- NADP(+) (MNXM5; chebi:58349), C21H25N7O17P3, charge -3, SMILES NC(=O)C1=CC=C[N+]([C@@H]2O[C@H](COP(=O)([O-])OP(=O)([O-])OC[C@H]3O[C@@H](N4C=NC5=C4N=CN=C5N)[C@H](OP(=O)([O-])[O-])[C@@H]3O)[C@@H](O)[C@H]2O)=C1
- Thiomethyl-conjugate-acetaminophen (MNXM744920; biggM:tmacmp), C9H11NO2S, charge 0, SMILES CSC1=C(O)C=CC(NC(C)=O)=C1
- H2O (WATER; mnx:WATER), H2O, charge 0, SMILES [H]O[H]
- 3'-phosphoadenylyl sulfate (MNXM1104555; chebi:58339), C10H11N5O13P2S, charge -4, SMILES NC1=NC=NC2=C1N=CN2[C@@H]1O[C@H](COP(=O)([O-])OS(=O)(=O)[O-])[C@@H](OP(=O)([O-])[O-])[C@H]1O
- S-adenosyl-L-methionine (MNXM1363767; chebi:59789), C15H23N6O5S, charge 1, SMILES C[S+](CC[C@H]([NH3+])C(=O)[O-])C[C@H]1O[C@@H](N2C=NC3=C2N=CN=C3N)[C@H](O)[C@@H]1O
- N-acetyl-1,4-benzoquinone imine (MNXM4048; chebi:29132), C8H7NO2, charge 0, SMILES CC(=O)N=C1C=CC(=O)C=C1
- O2 (MNXM735438; chebi:15379), O2, charge 0, SMILES O=O
- NADPH (MNXM738702; chebi:57783), C21H26N7O17P3, charge -4, SMILES NC(=O)C1=CN([C@@H]2O[C@H](COP(=O)([O-])OP(=O)([O-])OC[C@H]3O[C@@H](N4C=NC5=C4N=CN=C5N)[C@H](OP(=O)([O-])[O-])[C@@H]3O)[C@@H](O)[C@H]2O)C=CC1

The same reaction in each source database:
- BiGG TMACMPhr: H2O H2O + Nicotinamide adenine dinucleotide phosphate + S-Adenosyl-L-homocysteine + Thiomethyl-conjugate-acetaminophen + Adenosine 3',5'-bisphosphate = H+ + Nicotinamide adenine dinucleotide phosphate - reduced + O2 O2 + S-Adenosyl-L-methionine + NAPQI + 3'-Phosphoadenylyl sulfate
- VMH TMACMPhr: O2 + S-Adenosyl-L-methionine + h + Nicotinamide adenine dinucleotide phosphate - reduced + NAPQI + Phosphoadenosine phosphosulfate => S-Adenosyl-L-homocysteine + Water + Nicotinamide adenine dinucleotide phosphate + thiomethyl-conjugate-acetaminophen + adenosine 3,5-bismonophosphate(4-)
